malonate--CoA ligase
Rhea reaction RHEA:32139

Enzyme classification: EC 6.2.1.76, malonate--CoA ligase
Equation: malonate + ATP + CoA = malonyl-CoA + AMP + diphosphate
Left side:
- malonate [malonate(2−)]: CHEBI:15792; formula C3H2O4, charge -2; SMILES O=C([O-])CC(=O)[O-]
- ATP [ATP(4−)]: CHEBI:30616; formula C10H12N5O13P3, charge -4; SMILES Nc1ncnc2c1ncn2[C@@H]1O[C@H](COP(=O)([O-])OP(=O)([O-])OP(=O)([O-])[O-])[C@@H](O)[C@H]1O
- CoA [coenzyme A(4−)]: CHEBI:57287; formula C21H32N7O16P3S, charge -4; SMILES CC(C)(COP(=O)([O-])OP(=O)([O-])OC[C@H]1O[C@@H](n2cnc3c(N)ncnc32)[C@H](O)[C@@H]1OP(=O)([O-])[O-])[C@@H](O)C(=O)NCCC(=O)NCCS
Right side:
- malonyl-CoA [malonyl-CoA(5−)]: CHEBI:57384; formula C24H33N7O19P3S, charge -5; SMILES CC(C)(COP(=O)([O-])OP(=O)([O-])OC[C@H]1O[C@@H](n2cnc3c(N)ncnc32)[C@H](O)[C@@H]1OP(=O)([O-])[O-])[C@@H](O)C(=O)NCCC(=O)NCCSC(=O)CC(=O)[O-]
- AMP [adenosine 5'-monophosphate(2−)]: CHEBI:456215; formula C10H12N5O7P, charge -2; SMILES Nc1ncnc2c1ncn2[C@@H]1O[C@H](COP(=O)([O-])[O-])[C@@H](O)[C@H]1O
- diphosphate [diphosphate(3−)]: CHEBI:33019; formula HO7P2, charge -3; SMILES O=P([O-])([O-])OP(=O)([O-])O
Reaction SMILES (left to right): O=C([O-])CC(=O)[O-].NC1=NC=NC2=C1N=CN2[C@@H]1O[C@H](COP(=O)([O-])OP(=O)([O-])OP(=O)([O-])[O-])[C@@H](O)[C@H]1O.CC(C)(COP(=O)([O-])OP(=O)([O-])OC[C@H]1O[C@@H](N2C=NC3=C2N=CN=C3N)[C@H](O)[C@@H]1OP(=O)([O-])[O-])[C@@H](O)C(=O)NCCC(=O)NCCS>>CC(C)(COP(=O)([O-])OP(=O)([O-])OC[C@H]1O[C@@H](N2C=NC3=C2N=CN=C3N)[C@H](O)[C@@H]1OP(=O)([O-])[O-])[C@@H](O)C(=O)NCCC(=O)NCCSC(=O)CC(=O)[O-].NC1=NC=NC2=C1N=CN2[C@@H]1O[C@H](COP(=O)([O-])[O-])[C@@H](O)[C@H]1O.O=P([O-])([O-])OP(=O)([O-])O
Status: approved, chemically balanced.
Gene Ontology function: GO:0090409 malonyl-CoA synthetase activity
Cross-references: MetaCyc RXN-12359
Specific form of: a dicarboxylate + ATP + CoA = omega-dicarboxyl-CoA + AMP + diphosphate (RHEA:14289)

Enzymes curated in Swiss-Prot (5 proteins, 5 organisms):
- Arabidopsis thaliana (Mouse-ear cress): AAE13, Malonate--CoA ligase (Q8H151; experimental; PMID:21642549)
- Homo sapiens (Human): ACSF3, Malonate--CoA ligase ACSF3, mitochondrial (Q4G176; physiological direction left-to-right; experimental; PMID:21846720)
- Bos taurus (Bovine): ACSF3, Malonate--CoA ligase ACSF3, mitochondrial (Q58DN7; physiological direction left-to-right; by similarity)
- Mus musculus (Mouse): Acsf3, Malonate--CoA ligase ACSF3, mitochondrial (Q3URE1; physiological direction left-to-right; by similarity)
- Xenopus laevis (African clawed frog): acsf3, Malonate--CoA ligase ACSF3, mitochondrial (Q6GLK6; physiological direction left-to-right; by similarity)

Literature: PMID:21642549, PMID:21846720
